# maleylacetoacetate isomerase glutathione transferase zeta 1 (maiA, PA2007)

Organism: Pseudomonas aeruginosa PAO1
Location: Cytoplasmic
General function: aromatic amino acid family metabolic process, L-phenylalanine catabolic process
Specific function: protein binding, catalytic activity, maleylacetoacetate isomerase activity

## Gene Ontology
Component: cytoplasm
Function: protein binding; catalytic activity; maleylacetoacetate isomerase activity
Process: aromatic amino acid family metabolic process; L-phenylalanine catabolic process